Subunit: CXXC4
Organism: Homo sapiens

Complexes listed under this subunit:
1. CXXC4 x2 [PDB; PDB:5vc9]